EC 1.14.14.9: 4-hydroxyphenylacetate 3-monooxygenase (BRENDA) (part 4 of 4)
Reaction: 4-hydroxyphenylacetate + FADH2 + O2 = 3,4-Dihydroxyphenylacetate + FAD + H2O

Purification:
- affinity chromatography, gel filtration; Escherichia coli [Prieto 1994]
- ammonium sulfate precipitation, DEAE-Sepharose column chromatography, phenyl Sepharose column chromatography, and G-25 gel filtration; Acinetobacter baumannii [Oonanant 2012]
- ammonium sulfate precipitation, gel filtration, affinity chromatography; Pseudomonas putida [Raju 1988]
- ammonium sulfate precipitation, ion exchange; Escherichia coli [Xun 2000]
- ammonium sulfate precipitation, ion-exchange, gel filtration; Pseudomonas putida [Fernandez-Medarde 1997]
- ammonium sulfate precipitation, ion-exchange, gel filtration. Affinity chromatography for the expressed cholin-binding domain containing HpaB protein; Escherichia coli [Galan 2000]
- difficult because of the low stability of the enzyme in solution; Escherichia coli [Prieto 1993]
- from membranes by solubilization with 0.1% Triton X-100, anion exchange chromatography, dialysis, exchange of detergent to dodecyl-beta-D-maltoside, another ion exchange chromatography, and gel filtration, further purification of HpaB by repetitive crystallization, method overview; Thermus thermophilus [Soulimane 2010]
- partially; Klebsiella pneumoniae [Gibello 1997]
- protamine sulfate and ammonium sulfate; Pseudomonas putida [Adachi 1964]
- protamine sulfate precipitation, ion-exchange, gel filtration; Acinetobacter baumannii [Chaiyen 2001]
- recombinant enzyme components C1 and C2 from Escherichia coli strain BL21(DE3), C1 4.0fold, C2 1.81fold; Acinetobacter baumannii [Thotsaporn 2004]
- recombinant enzyme from Escherichia coli strain DH5alpha by affinity chromatography on a 4-hydroxyphenylacetate-coupled amino-agarose column to near homogeneity; Geobacillus sp. [Hawumba 2007]
- ultracentrifugation, ammonium sulfate precipitation; Arthrobacter sp. [Blakley 1977]

Application:
- synthesis (enzyme completely transforms 4-substituted halophenols to 4-halocatechols at 2 mM within a 1-2 h period. An increase in 4-halophenol concentration to 4.8 mM results in a 2.5-20fold decrease in biotransformation efficiency depending on the substrate tested. Organic solvent extraction of the 4-halocatechol products followed by column chromatography results in the production of purified products with a final yield of between 33% and 38%); Escherichia coli [Coulombel 2011]
- synthesis (enzyme shows relatively broad substrate specificity, which allows the conversion of a number of non-natural phenolic compounds, into the corresponding catechols. The reaction can be performed based on formate as the electron donor and the organometallic complex [Rh(bpy)-Cp*(H2O)]2+ (Cp*: 1,2,3,4,5-pentamethylcyclopentadiene, bpy: 2,2'-bipyridyl) as the catalyst for FAD reduction); Escherichia coli [Deng 2020]
- synthesis (in vivo production of ortho-hydroxylated flavonoids by recombinant Escherichia coli. When HpaC is linked with an S-Tag on the C terminus, the enzyme activity is significantly affected. The optimal culture conditions are a substrate concentration of 80 mg/l, an induction temperature of 28°C, an M9 medium, and a substrate delay time of 6 h after IPTG induction. The efficiency of eriodictyol conversion from recombinant strains fed naringin is up to 57.67. Highest conversion efficiencies for production of catechin and caffeate are 35.2 % and 32.93%, respectively); Escherichia coli [Wang 2021]
- synthesis (investigation of a flask-scale production of caffeic acid from p-coumaric acid as the model reaction for HpaBC-catalyzed synthesis of hydroxycinnamic acids. Since the initial concentrations of the substrate p-coumaric acid higher than 40 mM markedly inhibits its 4-hydroxyphenylacetate 3-hydroxylases-catalyzed oxidation, the reaction is carried out by repeatedly adding 20 mM of this substrate to the reaction mixture. Furthermore, by using the whole-cell catalyst in the presence of glycerol, the experimental setup achieves the high-yield production of caffeic acid, i.e., 56.6 mM (10.2 g/l) within 24 h. These catalytic activities of 4-hydroxyphenylacetate 3-hydroxylases will provide an easy and environment-friendly synthetic approach to hydroxycinnamic acids); Pseudomonas aeruginosa [Furuya 2014b]
- synthesis (overexpression of the HpaB and HpaC genes in Saccharomyces cerevisiae achieves hydroxytyrosol titers of 1.15 mg/l and 4.6 mg/l in a minimal medium in which either 1 mM tyrosine or 1 mM tyrosol are respectively added); Escherichia coli [Muniz-Calvo 2020]

Names used:
- 4-hydroxyphenylacetate 3-monooxygenase is a member of the two-component non-heme flavin-diffusible monooxygenase family; Thermus thermophilus [Soulimane 2010]
- enzyme belongs to the two-protein component class of aromatic hydroxylases; Acinetobacter baumannii [Thotsaporn 2004]
- 4-HPA hydroxylase; Geobacillus sp. [Hawumba 2007]
- 4-hydroxyphenylacetate 3-hydroxylase; Escherichia coli, Acinetobacter baumannii, Pseudomonas aeruginosa [Huang 2013, Phongsak 2012, Furuya 2014b]
- 4-hydroxyphenylacetic acid 3-hydroxylase; Pseudomonas aeruginosa, Halomonas sp. [Liebgott 2010]
- 4HPA 3-monooxygenase; Thermus thermophilus [Soulimane 2010]
- 4HPA3H; Escherichia coli [Huang 2013]
- C2-hpah; Acinetobacter baumannii [Dhammaraj 2016]
- EC 1.14.13.3 (formerly); Pseudomonas aeruginosa [Furuya 2014a]
- HPA 3-hydroxylase; Acinetobacter baumannii, Pseudomonas aeruginosa [Ruangchan 2011, Tongsook 2011, Phongsak 2012, Furuya 2014b]
- HpaB; Escherichia coli, Thermus thermophilus, Pseudomonas aeruginosa, Sulfobacillus acidophilus [Louie 2003, Soulimane 2010, Furuya 2014a, Guo 2019, Shen 2019]
- hpaBC; Escherichia coli, Pseudomonas aeruginosa [Huang 2013, Furuya 2014b]
- HpaC; Thermus thermophilus [Soulimane 2010]
- HPAH; Acinetobacter baumannii, Geobacillus sp., Pseudomonas aeruginosa, Thermus thermophilus [Thotsaporn 2004, Sucharitakul 2005, Sucharitakul 2006, Sucharitakul 2007, Hawumba 2007, Ruangchan 2011, Furuya 2014a, Thotsaporn 2011, Phongsak 2012, Furuya 2014b]
- HPAH (the protein comprises a smaller reductase and a larger oxygenase on separate polypeptide chains); Acinetobacter baumannii [Oonanant 2012]
- p-hydroxyphenylacetate 3-hydroxylase; Acinetobacter baumannii, Thermus thermophilus [Thotsaporn 2004, Sucharitakul 2005, Sucharitakul 2006, Ruangchan 2011, Oonanant 2012, Thotsaporn 2011]
- p-hydroxyphenylacetate hydroxylase; Acinetobacter baumannii [Sucharitakul 2007, Alfieri 2007, Chosrowjan 2009]
- TPY_2462; Sulfobacillus acidophilus [Guo 2019]
- two-component p-hydroxyphenylacetate hydroxylase; Acinetobacter baumannii [Sucharitakul 2007]

References:
[Blakley 1977] Blakley, E.R. The catabolism of L-tyrosine by an Arthrobacter sp. (1977), Can. J. Microbiol., 23, 1128-1139.
[Adachi 1964] Adachi, K.; Takeda, Y.; Senoh, S.; Kita, H. Metabolism of p-hydroxyphenylacetic acid in Pseudomonas ovalis (1964), Biochim. Biophys. Acta, 93, 483-493.
[Raju 1988] Raju, S.G.; Kamath, A.V.; Vaidyanathan, C.S. Purification and properties of 4-hydroxyphenylacetic acid 3-hydroxylase from Pseudomonas putida (1988), Biochem. Biophys. Res. Commun., 154, 537-543.
[Prieto 1994] Prieto, M.A.; Garcia, J.L. Molecular characterization of 4-hydroxyphenylacetate 3-hydroxylase of Escherichia coli. A two-protein component enzyme (1994), J. Biol. Chem., 269, 22823-22829.
[Prieto 1993] Prieto, M.A.; Perez-Aranda, A.; Garcia, J.L. Characterization of an Escherichia coli aromatic hydroxylase with a broad substrate range (1993), J. Bacteriol., 175, 2162-2167.
[Fernandez-Medarde 1997] Fernandez-Medarde, A.; Luengo, J.M. Purification and characterization of the 4-hydroxyphenylacetic acid-3-hydroxylase from Pseudomonas putida U (1997), FEMS Microbiol. Lett., 157, 47-53.
[Xun 2000] Xun, L.; Sandvik, E.R. Characterization of 4-hydroxyphenylacetate 3-hydroxylase (HpaB) of Escherichia coli as a reduced flavin adenine dinucleotide-utilizing monooxygenase (2000), Appl. Environ. Microbiol., 66, 481-486.
[Gibello 1997] Gibello, A.; Suarez, M.; Allende, J.L.; Martin, M. Molecular cloning and analysis of the genes encoding the 4-hydroxyphenylacetate hydroxylase from Klebsiella pneumoniae (1997), Arch. Microbiol., 167, 160-166.
[Galan 2000] Galan, B.; Diaz, E.; Prieto, M.A.; Garcia, J.L. Functional analysis of the small component of the 4-hydroxyphenylacetate 3-monooxygenase of Escherichia coli W: a prototype of a new flavin:NAD(P)H reductase subfamily (2000), J. Bacteriol., 182, 627-636.
[Chaiyen 2001] Chaiyen, P.; Suadee, C.; Wilairat, P. A novel two-protein component flavoprotein hydroxylase. p-Hydroxyphenylacetate hydroxylase from Acinetobacter baumannii (2001), Eur. J. Biochem., 268, 5550-5561.
[Louie 2003] Louie, T.M.; Xie, X.S.; Xun, L. Coordinated production and utilization of FADH2 by NAD(P)H-flavin oxidoreductase and 4-hydroxyphenylacetate 3-monooxygenase (2003), Biochemistry, 42, 7509-7517.
[Thotsaporn 2004] Thotsaporn, K.; Sucharitakul, J.; Wongratana, J.; Suadee, C.; Chaiyen, P. Cloning and expression of p-hydroxyphenylacetate 3-hydroxylase from Acinetobacter baumannii: evidence of the divergence of enzymes in the class of two-protein component aromatic hydroxylases (2004), Biochim. Biophys. Acta, 1680, 60-66.
[Sucharitakul 2005] Sucharitakul, J.; Chaiyen, P.; Entsch, B.; Ballou, D.P. The reductase of p-hydroxyphenylacetate 3-hydroxylase from Acinetobacter baumannii requires p-hydroxyphenylacetate for effective catalysis (2005), Biochemistry, 44, 10434-10442.
[Sucharitakul 2006] Sucharitakul, J.; Chaiyen, P.; Entsch, B.; Ballou, D.P. Kinetic mechanisms of the oxygenase from a two-component enzyme, p-hydroxyphenylacetate 3-hydroxylase from Acinetobacter baumannii (2006), J. Biol. Chem., 281, 17044-17053.
[Sucharitakul 2007] Sucharitakul, J.; Phongsak, T.; Entsch, B.; Svasti, J.; Chaiyen, P.; Ballou, D.P. Kinetics of a two-component p-hydroxyphenylacetate hydroxylase explain how reduced flavin is transferred from the reductase to the oxygenase (2007), Biochemistry, 46, 8611-8623.
[Hawumba 2007] Hawumba, J.F.; Broezel, V.S.; Theron, J. Cloning and characterization of a 4-hydroxyphenylacetate 3-hydroxylase from the thermophile Geobacillus sp. PA-9 (2007), Curr. Microbiol., 55, 480-484.
[Alfieri 2007] Alfieri, A.; Fersini, F.; Ruangchan, N.; Prongjit, M.; Chaiyen, P.; Mattevi, A. Structure of the monooxygenase component of a two-component flavoprotein monooxygenase (2007), Proc. Natl. Acad. Sci. USA, 104, 1177-1182.
[Chosrowjan 2009] Chosrowjan, H.; Taniguchi, S.; Mataga, N.; Phongsak, T.; Sucharitakul, J.; Chaiyen, P.; Tanaka, F. Ultrafast solvation dynamics of flavin mononucleotide in the reductase component of p-hydroxyphenylacetate hydroxylase (2009), J. Phys. Chem. B, 113, 8439-8442.
[Liebgott 2010] Liebgott, P.P.; Amouric, A.; Comte, A.; Tholozan, J.L.; Lorquin, J. Hydroxytyrosol from tyrosol using hydroxyphenylacetic acid-induced bacterial cultures and evidence of the role of 4-HPA 3-hydroxylase (2010), Res. Microbiol., 160, 757-766.
[Soulimane 2010] Soulimane, T.; OKane, S.R.; Kolaj, O. Isolation and purification of Thermus thermophilus HpaB by a crystallization approach (2010), Acta Crystallogr. Sect. F, 66, 352-356.
[Ruangchan 2011] Ruangchan, N.; Tongsook, C.; Sucharitakul, J.; Chaiyen, P. pH-Dependent studies reveal an efficient hydroxylation mechanism of the oxygenase component of p-hydroxyphenylacetate 3-hydroxylase (2011), J. Biol. Chem., 286, 223-233.
[Coulombel 2011] Coulombel, L.; Nolan, L.C.; Nikodinovic, J.; Doyle, E.M.; OConnor, K.E. Biotransformation of 4-halophenols to 4-halocatechols using Escherichia coli expressing 4-hydroxyphenylacetate 3-hydroxylase (2011), Appl. Microbiol. Biotechnol., 89, 1867-1875.
[Tongsook 2011] Tongsook, C.; Sucharitakul, J.; Thotsaporn, K.; Chaiyen, P. Interactions with the substrate phenolic group are essential for hydroxylation by the oxygenase component of p-hydroxyphenylacetate 3-hydroxylase (2011), J. Biol. Chem., 286, 44491-44502.
[Oonanant 2012] Oonanant, W.; Sucharitakul, J.; Chaiyen, P.; Yuvaniyama, J. Crystallization and preliminary X-ray analysis of the reductase component of p-hydroxyphenylacetate 3-hydroxylase from Acinetobacter baumannii (2012), Acta Crystallogr. Sect. F, 68, 720-723.
[Furuya 2014a] Furuya, T.; Kino, K. Catalytic activity of the two-component flavin-dependent monooxygenase from Pseudomonas aeruginosa toward cinnamic acid derivatives (2014), Appl. Microbiol. Biotechnol., 98, 1145-1154.
[Huang 2013] Huang, Q.; Lin, Y.; Yan, Y. Caffeic acid production enhancement by engineering a phenylalanine over-producing Escherichia coli strain (2013), Biotechnol. Bioeng., 110, 3188-3196.
[Thotsaporn 2011] Thotsaporn, K.; Chenprakhon, P.; Sucharitakul, J.; Mattevi, A.; Chaiyen, P. Stabilization of C4a-hydroperoxyflavin in a two-component flavin-dependent monooxygenase is achieved through interactions at flavin N5 and C4a atoms (2011), J. Biol. Chem., 286, 28170-28180.
[Phongsak 2012] Phongsak, T.; Sucharitakul, J.; Thotsaporn, K.; Oonanant, W.; Yuvaniyama, J.; Svasti, J.; Ballou, D.P.; Chaiyen, P. The C-terminal domain of 4-hydroxyphenylacetate 3-hydroxylase from Acinetobacter baumannii is an autoinhibitory domain (2012), J. Biol. Chem., 287, 26213-26222.
[Dhammaraj 2016] Dhammaraj, T.; Pinthong, C.; Visitsatthawong, S.; Tongsook, C.; Surawatanawong, P.; Chaiyen, P. A single-site mutation at Ser146 expands the reactivity of the oxygenase component of p-hydroxyphenylacetate 3-hydroxylase (2016), ACS Chem. Biol., 11, 2889-2896 .
[Furuya 2014b] Furuya, T.; Kino, K. Catalytic activity of the two-component flavin-dependent monooxygenase from Pseudomonas aeruginosa toward cinnamic acid derivatives (2014), Appl. Microbiol. Biotechnol., 98, 1145-1154 .
[Guo 2019] Guo, W.; Zhou, W.; Zhou, H.; Chen, X. Characterization of enzymatic properties of two novel enzymes, 3,4-dihydroxyphenylacetate dioxygenase and 4-hydroxyphenylacetate 3-hydroxylase, from Sulfobacillus acidophilus TPY (2019), BMC Microbiol., 19, 40 .
[Deng 2020] Deng, Y.; Faivre, B.; Back, O.; Lombard, M.; Pecqueur, L.; Fontecave, M. Structural and functional characterization of 4-hydroxyphenylacetate 3-hydroxylase from Escherichia coli (2020), ChemBioChem, 21, 163-170 .
[Muniz-Calvo 2020] Muniz-Calvo, S.; Bisquert, R.; Puig, S.; Guillamon, J.M. Overproduction of hydroxytyrosol in Saccharomyces cerevisiae by heterologous overexpression of the Escherichia coli 4-hydroxyphenylacetate 3-monooxygenase (2020), Food Chem., 308, 125646 .
[Wang 2021] Wang, L.; Ma, X.; Ruan, H.; Chen, Y.; Gao, L.; Lei, T.; Li, Y.; Gui, L.; Guo, L.; Xia, T.; Wang, Y. Optimization of the biosynthesis of B-ring ortho-hydroxylated flavonoids using the 4-hydroxyphenylacetate 3-hydroxylase complex (HpaBC) of Escherichia coli (2021), Molecules, 26, 2919 .
[Shen 2019] Shen, X.; Zhou, D.; Lin, Y.; Wang, J.; Gao, S.; Kandavelu, P.; Zhang, H.; Zhang, R.; Wang, B.C.; Rose, J.; Yuan, Q.; Yan, Y. Structural insights into catalytic versatility of the flavin-dependent hydroxylase (HpaB) from Escherichia coli (2019), Sci. Rep., 9, 7087 .